References for The Morpholinyl-bearing Arylsquaramides Cl- Carrier (MACC) Family (TC 2.B.128)

Zhang, T., X.Q. Hong, H.T. Zhi, J. Hu, and W.H. Chen. (2022). Synthesis and mechanism of biological action of morpholinyl-bearing arylsquaramides as small-molecule lysosomal pH modulators. RSC Adv 12: 22748-22759.